Organism: Homo sapiens

Regulation collected from pathway and interaction resources:
E2F4 (Transcription factor E2F4) regulates transcription of [this gene product] [ENCODE-proximal, HTRIdb, PAZAR, ReMap, DoRothEA confidence B; PMID 17531812]
HIF1A (Hypoxia-inducible factor 1-alpha) regulates transcription of [this gene product] [HTRIdb; PMID 19828020]

Intercellular roles and location: intracellular, plasma membrane

Target: ARHGEF39
Identifier: Q8N4T4
Protein name: Rho guanine nucleotide exchange factor 39